MNXR151679: Dhnpt mitochondrial transport

Reaction: a 7,8-dihydroneopterin (MNXM1371238) [side 1] = a 7,8-dihydroneopterin (MNXM1371238) [side 2]
Mass and charge balanced. Transport between compartments.
EC numbers: 5.1.99.c

The same reaction in each source database:
- BiGG DHNPTtm (Dhnpt mitochondrial transport): Dihydroneopterin [mitochondrion] = Dihydroneopterin [cytosol]
